Taz1p (UniProt N1NWI7) (part 19 of 35)

Organism: Saccharomyces cerevisiae S288C

Reactions:
2-MLCL(15:0/15:1(9Z)/16:1(9Z)/0:0) => CL(15:0/15:1(9Z)/16:1(9Z)/26:0)
2-MLCL(15:0/15:1(9Z)/16:1(9Z)/0:0) => CL(15:0/15:1(9Z)/16:1(9Z)/26:1(11Z))
2-MLCL(15:0/15:1(9Z)/16:1(9Z)/0:0) => CL(15:0/15:1(9Z)/16:1(9Z)/26:1(9Z))
2-MLCL(16:0/16:0/16:0/0:0) => CL(15:0/15:1(9Z)/18:0/18:0)
2-MLCL(16:0/16:0/16:0/0:0) => CL(15:0/15:1(9Z)/18:0/18:1(11Z))
2-MLCL(16:0/16:0/16:0/0:0) => CL(15:0/15:1(9Z)/18:0/18:1(9Z))
2-MLCL(16:0/16:0/16:0/0:0) => CL(15:0/15:1(9Z)/18:0/20:0)
2-MLCL(16:0/16:0/16:0/0:0) => CL(15:0/15:1(9Z)/18:0/20:1(11Z))
2-MLCL(16:0/16:0/16:0/0:0) => CL(15:0/15:1(9Z)/18:0/20:1(13Z))
2-MLCL(16:0/16:0/16:0/0:0) => CL(15:0/15:1(9Z)/18:0/22:0)
2-MLCL(16:0/16:0/16:0/0:0) => CL(15:0/15:1(9Z)/18:0/22:1(11Z))
2-MLCL(16:0/16:0/16:0/0:0) => CL(15:0/15:1(9Z)/18:0/22:1(9Z))
2-MLCL(16:0/16:0/16:0/0:0) => CL(15:0/15:1(9Z)/18:0/24:0)
2-MLCL(16:0/16:0/16:0/0:0) => CL(15:0/15:1(9Z)/18:0/24:1(11Z))
2-MLCL(16:0/16:0/16:0/0:0) => CL(15:0/15:1(9Z)/18:0/24:1(9Z))
2-MLCL(16:0/16:0/16:0/0:0) => CL(15:0/15:1(9Z)/18:1(11Z)/18:1(11Z))
2-MLCL(16:0/16:0/16:0/0:0) => CL(15:0/15:1(9Z)/18:1(11Z)/18:1(9Z))
2-MLCL(16:0/16:0/16:0/0:0) => CL(15:0/15:1(9Z)/18:1(11Z)/20:0)
2-MLCL(16:0/16:0/16:0/0:0) => CL(15:0/15:1(9Z)/18:1(11Z)/20:1(11Z))
2-MLCL(16:0/16:0/16:0/0:0) => CL(15:0/15:1(9Z)/18:1(11Z)/20:1(13Z))
2-MLCL(16:0/16:0/16:0/0:0) => CL(15:0/15:1(9Z)/18:1(11Z)/22:0)
2-MLCL(16:0/16:0/16:0/0:0) => CL(15:0/15:1(9Z)/18:1(11Z)/22:1(11Z))
2-MLCL(16:0/16:0/16:0/0:0) => CL(15:0/15:1(9Z)/18:1(11Z)/22:1(9Z))
2-MLCL(16:0/16:0/16:0/0:0) => CL(15:0/15:1(9Z)/18:1(11Z)/24:0)
2-MLCL(16:0/16:0/16:0/0:0) => CL(15:0/15:1(9Z)/18:1(11Z)/24:1(11Z))
2-MLCL(16:0/16:0/16:0/0:0) => CL(15:0/15:1(9Z)/18:1(11Z)/24:1(9Z))
2-MLCL(16:0/16:0/16:0/0:0) => CL(15:0/15:1(9Z)/18:1(9Z)/18:1(11Z))
2-MLCL(16:0/16:0/16:0/0:0) => CL(15:0/15:1(9Z)/18:1(9Z)/18:1(9Z))
2-MLCL(16:0/16:0/16:0/0:0) => CL(15:0/15:1(9Z)/18:1(9Z)/20:0)
2-MLCL(16:0/16:0/16:0/0:0) => CL(15:0/15:1(9Z)/18:1(9Z)/20:1(11Z))
2-MLCL(16:0/16:0/16:0/0:0) => CL(15:0/15:1(9Z)/18:1(9Z)/20:1(13Z))
2-MLCL(16:0/16:0/16:0/0:0) => CL(15:0/15:1(9Z)/18:1(9Z)/22:0)
2-MLCL(16:0/16:0/16:0/0:0) => CL(15:0/15:1(9Z)/18:1(9Z)/22:1(11Z)) => CL(15:0/15:1(9Z)/18:1(9Z)/22:1(11Z))
2-MLCL(16:0/16:0/16:0/0:0) => CL(15:0/15:1(9Z)/18:1(9Z)/22:1(9Z))
2-MLCL(16:0/16:0/16:0/0:0) => CL(15:0/15:1(9Z)/18:1(9Z)/24:0) => CL(15:0/15:1(9Z)/18:1(9Z)/24:0)
2-MLCL(16:0/16:0/16:0/0:0) => CL(15:0/15:1(9Z)/18:1(9Z)/24:1(11Z))
2-MLCL(16:0/16:0/16:0/0:0) => CL(15:0/15:1(9Z)/18:1(9Z)/24:1(9Z))
2-MLCL(16:0/16:0/16:0/0:0) => CL(15:0/15:1(9Z)/20:0/20:0) => CL(15:0/15:1(9Z)/20:0/20:0)
2-MLCL(16:0/16:0/16:0/0:0) => CL(15:0/15:1(9Z)/20:0/20:1(11Z)) => CL(15:0/15:1(9Z)/20:0/20:1(11Z))
2-MLCL(16:0/16:0/16:0/0:0) => CL(15:0/15:1(9Z)/20:0/20:1(13Z))
2-MLCL(16:0/16:0/16:0/0:0) => CL(15:0/15:1(9Z)/20:0/22:0)
2-MLCL(16:0/16:0/16:0/0:0) => CL(15:0/15:1(9Z)/20:0/22:1(11Z))
2-MLCL(16:0/16:0/16:0/0:0) => CL(15:0/15:1(9Z)/20:0/22:1(9Z)) => CL(15:0/15:1(9Z)/20:0/22:1(9Z))
2-MLCL(16:0/16:0/16:0/0:0) => CL(15:0/15:1(9Z)/20:1(11Z)/20:1(11Z))
2-MLCL(16:0/16:0/16:0/0:0) => CL(15:0/15:1(9Z)/20:1(11Z)/20:1(13Z))
2-MLCL(16:0/16:0/16:0/0:0) => CL(15:0/15:1(9Z)/20:1(11Z)/22:0)
2-MLCL(16:0/16:0/16:0/0:0) => CL(15:0/15:1(9Z)/20:1(11Z)/22:1(11Z)) => CL(15:0/15:1(9Z)/20:1(11Z)/22:1(11Z))
2-MLCL(16:0/16:0/16:0/0:0) => CL(15:0/15:1(9Z)/20:1(11Z)/22:1(9Z))
2-MLCL(16:0/16:0/16:0/0:0) => CL(15:0/15:1(9Z)/20:1(13Z)/20:1(11Z))
2-MLCL(16:0/16:0/16:0/0:0) => CL(15:0/15:1(9Z)/20:1(13Z)/20:1(13Z)) => CL(15:0/15:1(9Z)/20:1(13Z)/20:1(13Z))
2-MLCL(16:0/16:0/16:0/0:0) => CL(15:0/15:1(9Z)/20:1(13Z)/22:0)
2-MLCL(16:0/16:0/16:0/0:0) => CL(15:0/15:1(9Z)/20:1(13Z)/22:1(11Z)) => CL(15:0/15:1(9Z)/20:1(13Z)/22:1(11Z))
2-MLCL(16:0/16:0/16:0/0:0) => CL(15:0/15:1(9Z)/20:1(13Z)/22:1(9Z)) => CL(15:0/15:1(9Z)/20:1(13Z)/22:1(9Z))
2-MLCL(16:0/16:0/16:0/0:0) => CL(15:0/16:0/15:0/16:0)
2-MLCL(15:0/16:0/16:0/0:0) => CL(15:0/16:0/16:0/23:1(11Z)) => CL(15:0/16:0/16:0/23:1(11Z))
2-MLCL(15:0/16:0/16:0/0:0) => CL(15:0/16:0/16:0/23:1(9Z))
2-MLCL(16:0/16:0/25:0/0:0) => CL(15:0/16:0/16:0/25:0)
2-MLCL(15:0/16:0/16:0/0:0) => CL(15:0/16:0/16:0/25:1(11Z)) => CL(15:0/16:0/16:0/25:1(11Z))
2-MLCL(15:0/16:0/16:0/0:0) => CL(15:0/16:0/16:0/25:1(9Z))
2-MLCL(16:0/16:0/16:0/0:0) => CL(15:0/16:0/16:1(11Z)/23:1(11Z))
2-MLCL(16:0/16:0/16:0/0:0) => CL(15:0/16:0/16:1(11Z)/23:1(9Z))
2-MLCL(16:0/16:0/16:0/0:0) => CL(15:0/16:0/16:1(11Z)/25:0)
2-MLCL(16:0/16:0/16:0/0:0) => CL(15:0/16:0/16:1(11Z)/25:1(11Z)) => CL(15:0/16:0/16:1(11Z)/25:1(11Z))
2-MLCL(16:0/16:0/16:0/0:0) => CL(15:0/16:0/16:1(11Z)/25:1(9Z)) => CL(15:0/16:0/16:1(11Z)/25:1(9Z))
2-MLCL(16:0/16:0/16:0/0:0) => CL(15:0/16:0/16:1(9Z)/23:1(11Z))
2-MLCL(16:0/16:0/16:0/0:0) => CL(15:0/16:0/16:1(9Z)/23:1(9Z))
2-MLCL(16:0/16:0/16:0/0:0) => CL(15:0/16:0/16:1(9Z)/25:0)
2-MLCL(16:0/16:0/16:0/0:0) => CL(15:0/16:0/16:1(9Z)/25:1(11Z)) => CL(15:0/16:0/16:1(9Z)/25:1(11Z))
2-MLCL(16:0/16:0/16:0/0:0) => CL(15:0/16:0/16:1(9Z)/25:1(9Z)) => CL(15:0/16:0/16:1(9Z)/25:1(9Z))
2-MLCL(15:0/16:0/18:0/0:0) => CL(15:0/16:0/18:0/23:1(11Z))
2-MLCL(15:0/16:0/18:0/0:0) => CL(15:0/16:0/18:0/23:1(9Z)) => CL(15:0/16:0/18:0/23:1(9Z))
2-MLCL(16:0/16:0/16:0/0:0) => CL(15:0/16:0/18:1(11Z)/23:1(11Z))
2-MLCL(16:0/16:0/16:0/0:0) => CL(15:0/16:0/18:1(11Z)/23:1(9Z))
2-MLCL(16:0/16:0/16:0/0:0) => CL(15:0/16:0/18:1(9Z)/23:1(11Z))
2-MLCL(16:0/16:0/16:0/0:0) => CL(15:0/16:0/18:1(9Z)/23:1(9Z)) => CL(15:0/16:0/18:1(9Z)/23:1(9Z))
2-MLCL(16:0/16:0/16:0/0:0) => CL(15:0/16:1(11Z)/15:0/16:1(11Z)) => CL(15:0/16:1(11Z)/15:0/16:1(11Z))
2-MLCL(16:0/16:0/16:0/0:0) => CL(15:0/16:1(11Z)/15:0/16:1(9Z)) => CL(15:0/16:1(11Z)/15:0/16:1(9Z))
2-MLCL(16:0/16:0/16:0/0:0) => CL(15:0/16:1(11Z)/16:1(11Z)/23:1(11Z)) => CL(15:0/16:1(11Z)/16:1(11Z)/23:1(11Z))
2-MLCL(16:0/16:0/16:0/0:0) => CL(15:0/16:1(11Z)/16:1(11Z)/23:1(9Z)) => CL(15:0/16:1(11Z)/16:1(11Z)/23:1(9Z))
2-MLCL(16:0/16:0/16:0/0:0) => CL(15:0/16:1(11Z)/16:1(11Z)/25:0) => CL(15:0/16:1(11Z)/16:1(11Z)/25:0)
2-MLCL(16:0/16:0/16:0/0:0) => CL(15:0/16:1(11Z)/16:1(11Z)/25:1(11Z))
2-MLCL(16:0/16:0/16:0/0:0) => CL(15:0/16:1(11Z)/16:1(11Z)/25:1(9Z)) => CL(15:0/16:1(11Z)/16:1(11Z)/25:1(9Z))
2-MLCL(16:0/16:0/16:0/0:0) => CL(15:0/16:1(11Z)/16:1(9Z)/23:1(11Z))
2-MLCL(16:0/16:0/16:0/0:0) => CL(15:0/16:1(11Z)/16:1(9Z)/23:1(9Z)) => CL(15:0/16:1(11Z)/16:1(9Z)/23:1(9Z))
2-MLCL(16:0/16:0/16:0/0:0) => CL(15:0/16:1(11Z)/16:1(9Z)/25:0) => CL(15:0/16:1(11Z)/16:1(9Z)/25:0)
2-MLCL(16:0/16:0/16:0/0:0) => CL(15:0/16:1(11Z)/16:1(9Z)/25:1(11Z)) => CL(15:0/16:1(11Z)/16:1(9Z)/25:1(11Z))
2-MLCL(16:0/16:0/16:0/0:0) => CL(15:0/16:1(11Z)/16:1(9Z)/25:1(9Z))
2-MLCL(16:0/16:0/16:0/0:0) => CL(15:0/16:1(11Z)/18:0/23:1(11Z))
2-MLCL(16:0/16:0/16:0/0:0) => CL(15:0/16:1(11Z)/18:0/23:1(9Z)) => CL(15:0/16:1(11Z)/18:0/23:1(9Z))
2-MLCL(16:0/16:0/16:0/0:0) => CL(15:0/16:1(11Z)/18:1(11Z)/23:1(11Z)) => CL(15:0/16:1(11Z)/18:1(11Z)/23:1(11Z))
2-MLCL(16:0/16:0/16:0/0:0) => CL(15:0/16:1(11Z)/18:1(11Z)/23:1(9Z))
2-MLCL(16:0/16:0/16:0/0:0) => CL(15:0/16:1(11Z)/18:1(9Z)/23:1(11Z))
2-MLCL(16:0/16:0/16:0/0:0) => CL(15:0/16:1(11Z)/18:1(9Z)/23:1(9Z)) => CL(15:0/16:1(11Z)/18:1(9Z)/23:1(9Z))
2-MLCL(16:0/16:0/16:0/0:0) => CL(15:0/16:1(9Z)/15:0/16:1(11Z))
2-MLCL(16:0/16:0/16:0/0:0) => CL(15:0/16:1(9Z)/15:0/16:1(9Z))
2-MLCL(16:0/16:0/16:0/0:0) => CL(15:0/16:1(9Z)/16:1(11Z)/23:1(11Z)) => CL(15:0/16:1(9Z)/16:1(11Z)/23:1(11Z))
2-MLCL(16:0/16:0/16:0/0:0) => CL(15:0/16:1(9Z)/16:1(11Z)/23:1(9Z))
2-MLCL(16:0/16:0/16:0/0:0) => CL(15:0/16:1(9Z)/16:1(11Z)/25:0)
2-MLCL(16:0/16:0/16:0/0:0) => CL(15:0/16:1(9Z)/16:1(11Z)/25:1(11Z))
2-MLCL(16:0/16:0/16:0/0:0) => CL(15:0/16:1(9Z)/16:1(11Z)/25:1(9Z))
2-MLCL(16:0/16:0/16:0/0:0) => CL(15:0/16:1(9Z)/16:1(9Z)/23:1(11Z))
2-MLCL(16:0/16:0/16:0/0:0) => CL(15:0/16:1(9Z)/16:1(9Z)/23:1(9Z)) => CL(15:0/16:1(9Z)/16:1(9Z)/23:1(9Z))
2-MLCL(16:0/16:0/16:0/0:0) => CL(15:0/16:1(9Z)/16:1(9Z)/25:0)
2-MLCL(16:0/16:0/16:0/0:0) => CL(15:0/16:1(9Z)/16:1(9Z)/25:1(11Z)) => CL(15:0/16:1(9Z)/16:1(9Z)/25:1(11Z))
2-MLCL(16:0/16:0/16:0/0:0) => CL(15:0/16:1(9Z)/16:1(9Z)/25:1(9Z)) => CL(15:0/16:1(9Z)/16:1(9Z)/25:1(9Z))
2-MLCL(16:0/16:0/16:0/0:0) => CL(15:0/16:1(9Z)/18:0/23:1(11Z)) => CL(15:0/16:1(9Z)/18:0/23:1(11Z))
2-MLCL(16:0/16:0/16:0/0:0) => CL(15:0/16:1(9Z)/18:0/23:1(9Z))
2-MLCL(16:0/16:0/16:0/0:0) => CL(15:0/16:1(9Z)/18:1(11Z)/23:1(11Z))
2-MLCL(16:0/16:0/16:0/0:0) => CL(15:0/16:1(9Z)/18:1(11Z)/23:1(9Z))
2-MLCL(16:0/16:0/16:0/0:0) => CL(15:0/16:1(9Z)/18:1(9Z)/23:1(11Z))
2-MLCL(16:0/16:0/16:0/0:0) => CL(15:0/16:1(9Z)/18:1(9Z)/23:1(9Z)) => CL(15:0/16:1(9Z)/18:1(9Z)/23:1(9Z))
2-MLCL(16:0/16:0/16:0/0:0) => CL(15:0/18:0/15:0/18:0)
2-MLCL(16:0/16:0/16:0/0:0) => CL(15:0/18:1(11Z)/15:0/18:1(11Z)) => CL(15:0/18:1(11Z)/15:0/18:1(11Z))
2-MLCL(16:0/16:0/16:0/0:0) => CL(15:0/18:1(11Z)/15:0/18:1(9Z)) => CL(15:0/18:1(11Z)/15:0/18:1(9Z))
2-MLCL(16:0/16:0/16:0/0:0) => CL(15:0/18:1(9Z)/15:0/18:1(11Z))
2-MLCL(16:0/16:0/16:0/0:0) => CL(15:0/18:1(9Z)/15:0/18:1(9Z)) => CL(15:0/18:1(9Z)/15:0/18:1(9Z))
2-MLCL(16:0/16:0/16:0/0:0) => CL(15:0/20:0/15:0/20:0)
2-MLCL(16:0/16:0/16:0/0:0) => CL(15:0/20:1(11Z)/15:0/20:1(11Z)) => CL(15:0/20:1(11Z)/15:0/20:1(11Z))
2-MLCL(16:0/16:0/16:0/0:0) => CL(15:0/20:1(11Z)/15:0/20:1(13Z)) => CL(15:0/20:1(11Z)/15:0/20:1(13Z))
2-MLCL(16:0/16:0/16:0/0:0) => CL(15:0/20:1(13Z)/15:0/20:1(11Z)) => CL(15:0/20:1(13Z)/15:0/20:1(11Z))
2-MLCL(16:0/16:0/16:0/0:0) => CL(15:0/20:1(13Z)/15:0/20:1(13Z))
2-MLCL(16:0/16:0/16:0/0:0) => CL(15:1(11Z)/15:1(11Z)/15:1(11Z)/15:1(11Z)) => CL(15:1(11Z)/15:1(11Z)/15:1(11Z)/15:1(11Z))
2-MLCL(16:0/16:0/16:0/0:0) => CL(15:1(11Z)/15:1(11Z)/15:1(11Z)/15:1(9Z)) => CL(15:1(11Z)/15:1(11Z)/15:1(11Z)/15:1(9Z))
2-MLCL(16:0/16:0/16:0/0:0) => CL(15:1(11Z)/15:1(11Z)/15:1(11Z)/23:1(11Z))
2-MLCL(16:0/16:0/16:0/0:0) => CL(15:1(11Z)/15:1(11Z)/15:1(11Z)/23:1(9Z))
2-MLCL(16:0/16:0/16:0/0:0) => CL(15:1(11Z)/15:1(11Z)/15:1(11Z)/25:0)
2-MLCL(16:0/16:0/16:0/0:0) => CL(15:1(11Z)/15:1(11Z)/15:1(11Z)/25:1(11Z)) => CL(15:1(11Z)/15:1(11Z)/15:1(11Z)/25:1(11Z))
2-MLCL(16:0/16:0/16:0/0:0) => CL(15:1(11Z)/15:1(11Z)/15:1(11Z)/25:1(9Z)) => CL(15:1(11Z)/15:1(11Z)/15:1(11Z)/25:1(9Z))
2-MLCL(16:0/16:0/16:0/0:0) => CL(15:1(11Z)/15:1(11Z)/15:1(11Z)/27:0)
2-MLCL(16:0/16:0/16:0/0:0) => CL(15:1(11Z)/15:1(11Z)/15:1(11Z)/27:1(11Z)) => CL(15:1(11Z)/15:1(11Z)/15:1(11Z)/27:1(11Z))
2-MLCL(16:0/16:0/16:0/0:0) => CL(15:1(11Z)/15:1(11Z)/15:1(11Z)/27:1(9Z))
2-MLCL(16:0/16:0/16:0/0:0) => CL(15:1(11Z)/15:1(11Z)/15:1(9Z)/15:1(11Z)) => CL(15:1(11Z)/15:1(11Z)/15:1(9Z)/15:1(11Z))
2-MLCL(16:0/16:0/16:0/0:0) => CL(15:1(11Z)/15:1(11Z)/15:1(9Z)/15:1(9Z))
2-MLCL(16:0/16:0/16:0/0:0) => CL(15:1(11Z)/15:1(11Z)/15:1(9Z)/23:1(11Z))
2-MLCL(16:0/16:0/16:0/0:0) => CL(15:1(11Z)/15:1(11Z)/15:1(9Z)/23:1(9Z))
2-MLCL(16:0/16:0/16:0/0:0) => CL(15:1(11Z)/15:1(11Z)/15:1(9Z)/25:0) => CL(15:1(11Z)/15:1(11Z)/15:1(9Z)/25:0)
2-MLCL(16:0/16:0/16:0/0:0) => CL(15:1(11Z)/15:1(11Z)/15:1(9Z)/25:1(11Z))
2-MLCL(16:0/16:0/16:0/0:0) => CL(15:1(11Z)/15:1(11Z)/15:1(9Z)/25:1(9Z))
2-MLCL(16:0/16:0/16:0/0:0) => CL(15:1(11Z)/15:1(11Z)/15:1(9Z)/27:0) => CL(15:1(11Z)/15:1(11Z)/15:1(9Z)/27:0)
2-MLCL(16:0/16:0/16:0/0:0) => CL(15:1(11Z)/15:1(11Z)/15:1(9Z)/27:1(11Z))
2-MLCL(16:0/16:0/16:0/0:0) => CL(15:1(11Z)/15:1(11Z)/15:1(9Z)/27:1(9Z)) => CL(15:1(11Z)/15:1(11Z)/15:1(9Z)/27:1(9Z))
2-MLCL(16:0/16:0/16:0/0:0) => CL(15:1(11Z)/15:1(11Z)/16:0/16:1(11Z)) => CL(15:1(11Z)/15:1(11Z)/16:0/16:1(11Z))
2-MLCL(16:0/16:0/16:0/0:0) => CL(15:1(11Z)/15:1(11Z)/16:0/16:1(9Z)) => CL(15:1(11Z)/15:1(11Z)/16:0/16:1(9Z))
2-MLCL(16:0/16:0/16:0/0:0) => CL(15:1(11Z)/15:1(11Z)/16:0/18:0) => CL(15:1(11Z)/15:1(11Z)/16:0/18:0)
2-MLCL(16:0/16:0/16:0/0:0) => CL(15:1(11Z)/15:1(11Z)/16:0/18:1(11Z)) => CL(15:1(11Z)/15:1(11Z)/16:0/18:1(11Z))
2-MLCL(16:0/16:0/16:0/0:0) => CL(15:1(11Z)/15:1(11Z)/16:0/18:1(9Z))
2-MLCL(16:0/16:0/16:0/0:0) => CL(15:1(11Z)/15:1(11Z)/16:0/20:0) => CL(15:1(11Z)/15:1(11Z)/16:0/20:0)
2-MLCL(16:0/16:0/16:0/0:0) => CL(15:1(11Z)/15:1(11Z)/16:0/20:1(11Z)) => CL(15:1(11Z)/15:1(11Z)/16:0/20:1(11Z))
2-MLCL(16:0/16:0/16:0/0:0) => CL(15:1(11Z)/15:1(11Z)/16:0/20:1(13Z)) => CL(15:1(11Z)/15:1(11Z)/16:0/20:1(13Z))
2-MLCL(16:0/16:0/16:0/0:0) => CL(15:1(11Z)/15:1(11Z)/16:0/22:0)
2-MLCL(16:0/16:0/16:0/0:0) => CL(15:1(11Z)/15:1(11Z)/16:0/22:1(11Z))
2-MLCL(16:0/16:0/16:0/0:0) => CL(15:1(11Z)/15:1(11Z)/16:0/22:1(9Z)) => CL(15:1(11Z)/15:1(11Z)/16:0/22:1(9Z))
2-MLCL(16:0/16:0/16:0/0:0) => CL(15:1(11Z)/15:1(11Z)/16:0/24:0) => CL(15:1(11Z)/15:1(11Z)/16:0/24:0)
2-MLCL(16:0/16:0/16:0/0:0) => CL(15:1(11Z)/15:1(11Z)/16:0/24:1(11Z))
2-MLCL(16:0/16:0/16:0/0:0) => CL(15:1(11Z)/15:1(11Z)/16:0/24:1(9Z))
2-MLCL(16:0/16:0/16:0/0:0) => CL(15:1(11Z)/15:1(11Z)/16:0/26:0)
2-MLCL(16:0/16:0/16:0/0:0) => CL(15:1(11Z)/15:1(11Z)/16:0/26:1(11Z))
2-MLCL(16:0/16:0/16:0/0:0) => CL(15:1(11Z)/15:1(11Z)/16:0/26:1(9Z))
2-MLCL(16:0/16:0/16:0/0:0) => CL(15:1(11Z)/15:1(11Z)/16:1(11Z)/18:0)
2-MLCL(16:0/16:0/16:0/0:0) => CL(15:1(11Z)/15:1(11Z)/16:1(11Z)/18:1(11Z))
2-MLCL(16:0/16:0/16:0/0:0) => CL(15:1(11Z)/15:1(11Z)/16:1(11Z)/18:1(9Z))
2-MLCL(16:0/16:0/16:0/0:0) => CL(15:1(11Z)/15:1(11Z)/16:1(11Z)/20:0) => CL(15:1(11Z)/15:1(11Z)/16:1(11Z)/20:0)
2-MLCL(16:0/16:0/16:0/0:0) => CL(15:1(11Z)/15:1(11Z)/16:1(11Z)/20:1(11Z))
2-MLCL(16:0/16:0/16:0/0:0) => CL(15:1(11Z)/15:1(11Z)/16:1(11Z)/20:1(13Z)) => CL(15:1(11Z)/15:1(11Z)/16:1(11Z)/20:1(13Z))
2-MLCL(16:0/16:0/16:0/0:0) => CL(15:1(11Z)/15:1(11Z)/16:1(11Z)/22:0) => CL(15:1(11Z)/15:1(11Z)/16:1(11Z)/22:0)
2-MLCL(16:0/16:0/16:0/0:0) => CL(15:1(11Z)/15:1(11Z)/16:1(11Z)/22:1(11Z)) => CL(15:1(11Z)/15:1(11Z)/16:1(11Z)/22:1(11Z))
2-MLCL(16:0/16:0/16:0/0:0) => CL(15:1(11Z)/15:1(11Z)/16:1(11Z)/22:1(9Z)) => CL(15:1(11Z)/15:1(11Z)/16:1(11Z)/22:1(9Z))
2-MLCL(16:0/16:0/16:0/0:0) => CL(15:1(11Z)/15:1(11Z)/16:1(11Z)/24:0)
2-MLCL(16:0/16:0/16:0/0:0) => CL(15:1(11Z)/15:1(11Z)/16:1(11Z)/24:1(11Z))
2-MLCL(16:0/16:0/16:0/0:0) => CL(15:1(11Z)/15:1(11Z)/16:1(11Z)/24:1(9Z))
2-MLCL(16:0/16:0/16:0/0:0) => CL(15:1(11Z)/15:1(11Z)/16:1(11Z)/26:0) => CL(15:1(11Z)/15:1(11Z)/16:1(11Z)/26:0)
2-MLCL(16:0/16:0/16:0/0:0) => CL(15:1(11Z)/15:1(11Z)/16:1(11Z)/26:1(11Z))
2-MLCL(16:0/16:0/16:0/0:0) => CL(15:1(11Z)/15:1(11Z)/16:1(11Z)/26:1(9Z))
2-MLCL(16:0/16:0/16:0/0:0) => CL(15:1(11Z)/15:1(11Z)/16:1(9Z)/18:0) => CL(15:1(11Z)/15:1(11Z)/16:1(9Z)/18:0)
2-MLCL(16:0/16:0/16:0/0:0) => CL(15:1(11Z)/15:1(11Z)/16:1(9Z)/18:1(11Z)) => CL(15:1(11Z)/15:1(11Z)/16:1(9Z)/18:1(11Z))
2-MLCL(16:0/16:0/16:0/0:0) => CL(15:1(11Z)/15:1(11Z)/16:1(9Z)/18:1(9Z))
2-MLCL(16:0/16:0/16:0/0:0) => CL(15:1(11Z)/15:1(11Z)/16:1(9Z)/20:0)
2-MLCL(16:0/16:0/16:0/0:0) => CL(15:1(11Z)/15:1(11Z)/16:1(9Z)/20:1(11Z))
2-MLCL(16:0/16:0/16:0/0:0) => CL(15:1(11Z)/15:1(11Z)/16:1(9Z)/20:1(13Z))
2-MLCL(16:0/16:0/16:0/0:0) => CL(15:1(11Z)/15:1(11Z)/16:1(9Z)/22:0)
2-MLCL(16:0/16:0/16:0/0:0) => CL(15:1(11Z)/15:1(11Z)/16:1(9Z)/22:1(11Z))
2-MLCL(16:0/16:0/16:0/0:0) => CL(15:1(11Z)/15:1(11Z)/16:1(9Z)/22:1(9Z)) => CL(15:1(11Z)/15:1(11Z)/16:1(9Z)/22:1(9Z))
2-MLCL(16:0/16:0/16:0/0:0) => CL(15:1(11Z)/15:1(11Z)/16:1(9Z)/24:0)
2-MLCL(16:0/16:0/16:0/0:0) => CL(15:1(11Z)/15:1(11Z)/16:1(9Z)/24:1(11Z))
2-MLCL(16:0/16:0/16:0/0:0) => CL(15:1(11Z)/15:1(11Z)/16:1(9Z)/24:1(9Z))
2-MLCL(16:0/16:0/16:0/0:0) => CL(15:1(11Z)/15:1(11Z)/16:1(9Z)/26:0) => CL(15:1(11Z)/15:1(11Z)/16:1(9Z)/26:0)
2-MLCL(16:0/16:0/16:0/0:0) => CL(15:1(11Z)/15:1(11Z)/16:1(9Z)/26:1(11Z)) => CL(15:1(11Z)/15:1(11Z)/16:1(9Z)/26:1(11Z))
2-MLCL(16:0/16:0/16:0/0:0) => CL(15:1(11Z)/15:1(11Z)/16:1(9Z)/26:1(9Z))
2-MLCL(16:0/16:0/16:0/0:0) => CL(15:1(11Z)/15:1(11Z)/18:0/18:1(11Z))
2-MLCL(16:0/16:0/16:0/0:0) => CL(15:1(11Z)/15:1(11Z)/18:0/18:1(9Z)) => CL(15:1(11Z)/15:1(11Z)/18:0/18:1(9Z))
2-MLCL(16:0/16:0/16:0/0:0) => CL(15:1(11Z)/15:1(11Z)/18:0/20:0) => CL(15:1(11Z)/15:1(11Z)/18:0/20:0)
2-MLCL(16:0/16:0/16:0/0:0) => CL(15:1(11Z)/15:1(11Z)/18:0/20:1(11Z)) => CL(15:1(11Z)/15:1(11Z)/18:0/20:1(11Z))
2-MLCL(16:0/16:0/16:0/0:0) => CL(15:1(11Z)/15:1(11Z)/18:0/20:1(13Z)) => CL(15:1(11Z)/15:1(11Z)/18:0/20:1(13Z))
2-MLCL(16:0/16:0/16:0/0:0) => CL(15:1(11Z)/15:1(11Z)/18:0/22:0) => CL(15:1(11Z)/15:1(11Z)/18:0/22:0)
2-MLCL(16:0/16:0/16:0/0:0) => CL(15:1(11Z)/15:1(11Z)/18:0/22:1(11Z)) => CL(15:1(11Z)/15:1(11Z)/18:0/22:1(11Z))
2-MLCL(16:0/16:0/16:0/0:0) => CL(15:1(11Z)/15:1(11Z)/18:0/22:1(9Z))
2-MLCL(16:0/16:0/16:0/0:0) => CL(15:1(11Z)/15:1(11Z)/18:0/24:0)
2-MLCL(16:0/16:0/16:0/0:0) => CL(15:1(11Z)/15:1(11Z)/18:0/24:1(11Z)) => CL(15:1(11Z)/15:1(11Z)/18:0/24:1(11Z))
2-MLCL(16:0/16:0/16:0/0:0) => CL(15:1(11Z)/15:1(11Z)/18:0/24:1(9Z))
2-MLCL(16:0/16:0/16:0/0:0) => CL(15:1(11Z)/15:1(11Z)/18:1(11Z)/20:0)
2-MLCL(16:0/16:0/16:0/0:0) => CL(15:1(11Z)/15:1(11Z)/18:1(11Z)/20:1(11Z))
2-MLCL(16:0/16:0/16:0/0:0) => CL(15:1(11Z)/15:1(11Z)/18:1(11Z)/20:1(13Z))
2-MLCL(16:0/16:0/16:0/0:0) => CL(15:1(11Z)/15:1(11Z)/18:1(11Z)/22:0)
2-MLCL(16:0/16:0/16:0/0:0) => CL(15:1(11Z)/15:1(11Z)/18:1(11Z)/22:1(11Z))
2-MLCL(16:0/16:0/16:0/0:0) => CL(15:1(11Z)/15:1(11Z)/18:1(11Z)/22:1(9Z))
2-MLCL(16:0/16:0/16:0/0:0) => CL(15:1(11Z)/15:1(11Z)/18:1(11Z)/24:0) => CL(15:1(11Z)/15:1(11Z)/18:1(11Z)/24:0)
2-MLCL(16:0/16:0/16:0/0:0) => CL(15:1(11Z)/15:1(11Z)/18:1(11Z)/24:1(11Z))
2-MLCL(16:0/16:0/16:0/0:0) => CL(15:1(11Z)/15:1(11Z)/18:1(11Z)/24:1(9Z)) => CL(15:1(11Z)/15:1(11Z)/18:1(11Z)/24:1(9Z))
2-MLCL(16:0/16:0/16:0/0:0) => CL(15:1(11Z)/15:1(11Z)/18:1(9Z)/20:0) => CL(15:1(11Z)/15:1(11Z)/18:1(9Z)/20:0)
2-MLCL(16:0/16:0/16:0/0:0) => CL(15:1(11Z)/15:1(11Z)/18:1(9Z)/20:1(11Z)) => CL(15:1(11Z)/15:1(11Z)/18:1(9Z)/20:1(11Z))
2-MLCL(16:0/16:0/16:0/0:0) => CL(15:1(11Z)/15:1(11Z)/18:1(9Z)/20:1(13Z))
2-MLCL(16:0/16:0/16:0/0:0) => CL(15:1(11Z)/15:1(11Z)/18:1(9Z)/22:0)
2-MLCL(16:0/16:0/16:0/0:0) => CL(15:1(11Z)/15:1(11Z)/18:1(9Z)/22:1(11Z)) => CL(15:1(11Z)/15:1(11Z)/18:1(9Z)/22:1(11Z))
2-MLCL(16:0/16:0/16:0/0:0) => CL(15:1(11Z)/15:1(11Z)/18:1(9Z)/22:1(9Z))
2-MLCL(16:0/16:0/16:0/0:0) => CL(15:1(11Z)/15:1(11Z)/18:1(9Z)/24:0) => CL(15:1(11Z)/15:1(11Z)/18:1(9Z)/24:0)
2-MLCL(16:0/16:0/16:0/0:0) => CL(15:1(11Z)/15:1(11Z)/18:1(9Z)/24:1(11Z))
2-MLCL(16:0/16:0/16:0/0:0) => CL(15:1(11Z)/15:1(11Z)/18:1(9Z)/24:1(9Z)) => CL(15:1(11Z)/15:1(11Z)/18:1(9Z)/24:1(9Z))
2-MLCL(16:0/16:0/16:0/0:0) => CL(15:1(11Z)/15:1(11Z)/20:0/20:1(11Z)) => CL(15:1(11Z)/15:1(11Z)/20:0/20:1(11Z))
2-MLCL(16:0/16:0/16:0/0:0) => CL(15:1(11Z)/15:1(11Z)/20:0/20:1(13Z)) => CL(15:1(11Z)/15:1(11Z)/20:0/20:1(13Z))
2-MLCL(16:0/16:0/16:0/0:0) => CL(15:1(11Z)/15:1(11Z)/20:0/22:0) => CL(15:1(11Z)/15:1(11Z)/20:0/22:0)
2-MLCL(16:0/16:0/16:0/0:0) => CL(15:1(11Z)/15:1(11Z)/20:0/22:1(11Z)) => CL(15:1(11Z)/15:1(11Z)/20:0/22:1(11Z))
2-MLCL(16:0/16:0/16:0/0:0) => CL(15:1(11Z)/15:1(11Z)/20:0/22:1(9Z)) => CL(15:1(11Z)/15:1(11Z)/20:0/22:1(9Z))
2-MLCL(16:0/16:0/16:0/0:0) => CL(15:1(11Z)/15:1(11Z)/20:1(11Z)/22:0) => CL(15:1(11Z)/15:1(11Z)/20:1(11Z)/22:0)
2-MLCL(16:0/16:0/16:0/0:0) => CL(15:1(11Z)/15:1(11Z)/20:1(11Z)/22:1(11Z))
2-MLCL(16:0/16:0/16:0/0:0) => CL(15:1(11Z)/15:1(11Z)/20:1(11Z)/22:1(9Z)) => CL(15:1(11Z)/15:1(11Z)/20:1(11Z)/22:1(9Z))
2-MLCL(16:0/16:0/16:0/0:0) => CL(15:1(11Z)/15:1(11Z)/20:1(13Z)/22:0) => CL(15:1(11Z)/15:1(11Z)/20:1(13Z)/22:0)
2-MLCL(16:0/16:0/16:0/0:0) => CL(15:1(11Z)/15:1(11Z)/20:1(13Z)/22:1(11Z))
2-MLCL(16:0/16:0/16:0/0:0) => CL(15:1(11Z)/15:1(11Z)/20:1(13Z)/22:1(9Z)) => CL(15:1(11Z)/15:1(11Z)/20:1(13Z)/22:1(9Z))
2-MLCL(16:0/16:0/16:0/0:0) => CL(15:1(11Z)/15:1(9Z)/15:1(11Z)/15:1(11Z))
2-MLCL(16:0/16:0/16:0/0:0) => CL(15:1(11Z)/15:1(9Z)/15:1(11Z)/15:1(9Z)) => CL(15:1(11Z)/15:1(9Z)/15:1(11Z)/15:1(9Z))
2-MLCL(16:0/16:0/16:0/0:0) => CL(15:1(11Z)/15:1(9Z)/15:1(11Z)/23:1(11Z)) => CL(15:1(11Z)/15:1(9Z)/15:1(11Z)/23:1(11Z))
2-MLCL(16:0/16:0/16:0/0:0) => CL(15:1(11Z)/15:1(9Z)/15:1(11Z)/23:1(9Z)) => CL(15:1(11Z)/15:1(9Z)/15:1(11Z)/23:1(9Z))
2-MLCL(16:0/16:0/16:0/0:0) => CL(15:1(11Z)/15:1(9Z)/15:1(11Z)/25:0)
2-MLCL(16:0/16:0/16:0/0:0) => CL(15:1(11Z)/15:1(9Z)/15:1(11Z)/25:1(11Z))
2-MLCL(16:0/16:0/16:0/0:0) => CL(15:1(11Z)/15:1(9Z)/15:1(11Z)/25:1(9Z)) => CL(15:1(11Z)/15:1(9Z)/15:1(11Z)/25:1(9Z))
2-MLCL(16:0/16:0/16:0/0:0) => CL(15:1(11Z)/15:1(9Z)/15:1(11Z)/27:0)
2-MLCL(16:0/16:0/16:0/0:0) => CL(15:1(11Z)/15:1(9Z)/15:1(11Z)/27:1(11Z)) => CL(15:1(11Z)/15:1(9Z)/15:1(11Z)/27:1(11Z))
2-MLCL(16:0/16:0/16:0/0:0) => CL(15:1(11Z)/15:1(9Z)/15:1(11Z)/27:1(9Z)) => CL(15:1(11Z)/15:1(9Z)/15:1(11Z)/27:1(9Z))
2-MLCL(16:0/16:0/16:0/0:0) => CL(15:1(11Z)/15:1(9Z)/15:1(9Z)/15:1(11Z)) => CL(15:1(11Z)/15:1(9Z)/15:1(9Z)/15:1(11Z))
2-MLCL(15:1(9Z)/15:1(9Z)/15:1(9Z)/0:0) => CL(15:1(11Z)/15:1(9Z)/15:1(9Z)/15:1(9Z)) => CL(15:1(11Z)/15:1(9Z)/15:1(9Z)/15:1(9Z))
2-MLCL(16:0/16:0/16:0/0:0) => CL(15:1(11Z)/15:1(9Z)/15:1(9Z)/23:1(11Z))
2-MLCL(16:0/16:0/16:0/0:0) => CL(15:1(11Z)/15:1(9Z)/15:1(9Z)/23:1(9Z))
2-MLCL(16:0/16:0/16:0/0:0) => CL(15:1(11Z)/15:1(9Z)/15:1(9Z)/25:0)
2-MLCL(16:0/16:0/16:0/0:0) => CL(15:1(11Z)/15:1(9Z)/15:1(9Z)/25:1(11Z))
2-MLCL(16:0/16:0/16:0/0:0) => CL(15:1(11Z)/15:1(9Z)/15:1(9Z)/25:1(9Z))
2-MLCL(16:0/16:0/16:0/0:0) => CL(15:1(11Z)/15:1(9Z)/15:1(9Z)/27:0) => CL(15:1(11Z)/15:1(9Z)/15:1(9Z)/27:0)
2-MLCL(16:0/16:0/16:0/0:0) => CL(15:1(11Z)/15:1(9Z)/15:1(9Z)/27:1(11Z))
2-MLCL(16:0/16:0/16:0/0:0) => CL(15:1(11Z)/15:1(9Z)/15:1(9Z)/27:1(9Z))
2-MLCL(16:0/16:0/16:0/0:0) => CL(15:1(11Z)/15:1(9Z)/16:0/16:1(11Z)) => CL(15:1(11Z)/15:1(9Z)/16:0/16:1(11Z))
2-MLCL(16:0/16:0/16:0/0:0) => CL(15:1(11Z)/15:1(9Z)/16:0/16:1(9Z)) => CL(15:1(11Z)/15:1(9Z)/16:0/16:1(9Z))
2-MLCL(16:0/16:0/16:0/0:0) => CL(15:1(11Z)/15:1(9Z)/16:0/18:0)
2-MLCL(16:0/16:0/16:0/0:0) => CL(15:1(11Z)/15:1(9Z)/16:0/18:1(11Z)) => CL(15:1(11Z)/15:1(9Z)/16:0/18:1(11Z))
2-MLCL(16:0/16:0/16:0/0:0) => CL(15:1(11Z)/15:1(9Z)/16:0/18:1(9Z)) => CL(15:1(11Z)/15:1(9Z)/16:0/18:1(9Z))
2-MLCL(16:0/16:0/16:0/0:0) => CL(15:1(11Z)/15:1(9Z)/16:0/20:0) => CL(15:1(11Z)/15:1(9Z)/16:0/20:0)
2-MLCL(16:0/16:0/16:0/0:0) => CL(15:1(11Z)/15:1(9Z)/16:0/20:1(11Z))
2-MLCL(16:0/16:0/16:0/0:0) => CL(15:1(11Z)/15:1(9Z)/16:0/20:1(13Z)) => CL(15:1(11Z)/15:1(9Z)/16:0/20:1(13Z))
2-MLCL(16:0/16:0/16:0/0:0) => CL(15:1(11Z)/15:1(9Z)/16:0/22:0) => CL(15:1(11Z)/15:1(9Z)/16:0/22:0)
2-MLCL(16:0/16:0/16:0/0:0) => CL(15:1(11Z)/15:1(9Z)/16:0/22:1(11Z)) => CL(15:1(11Z)/15:1(9Z)/16:0/22:1(11Z))
2-MLCL(16:0/16:0/16:0/0:0) => CL(15:1(11Z)/15:1(9Z)/16:0/22:1(9Z))
2-MLCL(16:0/16:0/16:0/0:0) => CL(15:1(11Z)/15:1(9Z)/16:0/24:0)
2-MLCL(16:0/16:0/16:0/0:0) => CL(15:1(11Z)/15:1(9Z)/16:0/24:1(11Z))
2-MLCL(16:0/16:0/16:0/0:0) => CL(15:1(11Z)/15:1(9Z)/16:0/24:1(9Z))
2-MLCL(16:0/16:0/16:0/0:0) => CL(15:1(11Z)/15:1(9Z)/16:0/26:0) => CL(15:1(11Z)/15:1(9Z)/16:0/26:0)
2-MLCL(16:0/16:0/16:0/0:0) => CL(15:1(11Z)/15:1(9Z)/16:0/26:1(11Z))
2-MLCL(16:0/16:0/16:0/0:0) => CL(15:1(11Z)/15:1(9Z)/16:0/26:1(9Z))
2-MLCL(16:0/16:0/16:0/0:0) => CL(15:1(11Z)/15:1(9Z)/16:1(11Z)/18:0)
2-MLCL(16:0/16:0/16:0/0:0) => CL(15:1(11Z)/15:1(9Z)/16:1(11Z)/18:1(11Z))
2-MLCL(16:0/16:0/16:0/0:0) => CL(15:1(11Z)/15:1(9Z)/16:1(11Z)/18:1(9Z)) => CL(15:1(11Z)/15:1(9Z)/16:1(11Z)/18:1(9Z))
2-MLCL(16:0/16:0/16:0/0:0) => CL(15:1(11Z)/15:1(9Z)/16:1(11Z)/20:0) => CL(15:1(11Z)/15:1(9Z)/16:1(11Z)/20:0)
2-MLCL(16:0/16:0/16:0/0:0) => CL(15:1(11Z)/15:1(9Z)/16:1(11Z)/20:1(11Z))
2-MLCL(16:0/16:0/16:0/0:0) => CL(15:1(11Z)/15:1(9Z)/16:1(11Z)/20:1(13Z)) => CL(15:1(11Z)/15:1(9Z)/16:1(11Z)/20:1(13Z))
2-MLCL(16:0/16:0/16:0/0:0) => CL(15:1(11Z)/15:1(9Z)/16:1(11Z)/22:0)
2-MLCL(16:0/16:0/16:0/0:0) => CL(15:1(11Z)/15:1(9Z)/16:1(11Z)/22:1(11Z))
2-MLCL(16:0/16:0/16:0/0:0) => CL(15:1(11Z)/15:1(9Z)/16:1(11Z)/22:1(9Z))
2-MLCL(16:0/16:0/16:0/0:0) => CL(15:1(11Z)/15:1(9Z)/16:1(11Z)/24:0) => CL(15:1(11Z)/15:1(9Z)/16:1(11Z)/24:0)
2-MLCL(16:0/16:0/16:0/0:0) => CL(15:1(11Z)/15:1(9Z)/16:1(11Z)/24:1(11Z)) => CL(15:1(11Z)/15:1(9Z)/16:1(11Z)/24:1(11Z))
2-MLCL(16:0/16:0/16:0/0:0) => CL(15:1(11Z)/15:1(9Z)/16:1(11Z)/24:1(9Z)) => CL(15:1(11Z)/15:1(9Z)/16:1(11Z)/24:1(9Z))
2-MLCL(16:0/16:0/16:0/0:0) => CL(15:1(11Z)/15:1(9Z)/16:1(11Z)/26:0) => CL(15:1(11Z)/15:1(9Z)/16:1(11Z)/26:0)
2-MLCL(16:0/16:0/16:0/0:0) => CL(15:1(11Z)/15:1(9Z)/16:1(11Z)/26:1(11Z)) => CL(15:1(11Z)/15:1(9Z)/16:1(11Z)/26:1(11Z))
2-MLCL(16:0/16:0/16:0/0:0) => CL(15:1(11Z)/15:1(9Z)/16:1(11Z)/26:1(9Z)) => CL(15:1(11Z)/15:1(9Z)/16:1(11Z)/26:1(9Z))
2-MLCL(16:0/16:0/16:0/0:0) => CL(15:1(11Z)/15:1(9Z)/16:1(9Z)/18:0)
2-MLCL(16:0/16:0/16:0/0:0) => CL(15:1(11Z)/15:1(9Z)/16:1(9Z)/18:1(11Z)) => CL(15:1(11Z)/15:1(9Z)/16:1(9Z)/18:1(11Z))
2-MLCL(16:0/16:0/16:0/0:0) => CL(15:1(11Z)/15:1(9Z)/16:1(9Z)/18:1(9Z))